pinobanksin biosynthesis (MetaCyc pathway; reactions matched in BKMS-react)

1. Pinocembrin + 2-Oxoglutarate + Oxygen <=> Pinobanksin + Succinate + CO2
   enzyme: flavanone 3-dioxygenase (EC 1.14.11.9) [Arabidopsis thaliana F3H, FLS1]
   note: natural substrates
   ids: KEGG R07993; MetaCyc RXN-7648
2. trans-cinnamoyl-CoA + chalcone synthase + malonyl-CoA + H+ = (8E)-3,5,7-trioxo-9-phenylnon-8-enoyl-[chalcome synthase] + coenzyme A + CO2
   enzyme: no enzyme assigned
   note: natural substrates, protein
   ids: MetaCyc RXN-20996
3. S-adenosyl-L-methionine + (2S)-pinocembrin = (2S)-pinostrobin + S-adenosyl-L-homocysteine
   enzyme:  (EC 2.1.1)
   note: natural substrates
   ids: MetaCyc RXN-7689
4. (8E)-3,5,7-trioxo-9-phenylnon-8-enoyl-[chalcome synthase] = pinocembrin chalcone + chalcone synthase
   enzyme: no enzyme assigned
   note: natural substrates, protein
   ids: MetaCyc RXN-20997
5. Pinocembrin chalcone <=> Pinocembrin
   enzyme: chalcone isomerase (EC 5.5.1.6) [Arabidopsis thaliana CHI1, CHI2, CHI3]
   note: natural substrates
   ids: KEGG R07990; MetaCyc RXN-7647
Gene names in square brackets are Swiss-Prot proteins with that EC number.